MNXR193284: enoyl-[acyl-carrier-protein] reductase (NADH)

Reaction: NADH (MNXM10) + a (2E,14S)-14-methylhexadec-2-enoyl-[acp] (MNXM1133795) + H(+) (MNXM1) = a (14S)-14-methylhexadecanoyl-[acp] (MNXM1133797) + NAD(+) (MNXM8)
Mass and charge balanced.
Compounds:
- NADH (MNXM10; chebi:57945), C21H27N7O14P2, charge -2, SMILES NC(=O)C1=CN([C@@H]2O[C@H](COP(=O)([O-])OP(=O)([O-])OC[C@H]3O[C@@H](N4C=NC5=C4N=CN=C5N)[C@H](O)[C@@H]3O)[C@@H](O)[C@H]2O)C=CC1
- a (2E,14S)-14-methylhexadec-2-enoyl-[acp] (MNXM1133795; metacycM:14-Methyl-Hexadec-2-enoyl-ACPs), C31H55N3O9PS*2, charge -1, SMILES [*]N[C@@H](COP(=O)([O-])OCC(C)(C)[C@@H](O)C(=O)NCCC(=O)NCCSC(=O)/C=C/CCCCCCCCCC[C@@H](C)CC)C([*])=O
- H(+) (MNXM1; mnx:PROTON), H, charge 1, SMILES [H+]
- a (14S)-14-methylhexadecanoyl-[acp] (MNXM1133797; metacycM:14-Methylhexadecanoyl-ACPs), C31H57N3O9PS*2, charge -1, SMILES [*]N[C@@H](COP(=O)([O-])OCC(C)(C)[C@@H](O)C(=O)NCCC(=O)NCCSC(=O)CCCCCCCCCCCC[C@@H](C)CC)C([*])=O
- NAD(+) (MNXM8; chebi:57540), C21H26N7O14P2, charge -1, SMILES NC(=O)C1=CC=C[N+]([C@@H]2O[C@H](COP(=O)([O-])OP(=O)([O-])OC[C@H]3O[C@@H](N4C=NC5=C4N=CN=C5N)[C@H](O)[C@@H]3O)[C@@H](O)[C@H]2O)=C1
EC numbers: 1.3.1.9 (enoyl-[acyl-carrier-protein] reductase (NADH))

The same reaction in each source database:
- MetaCyc RXN-21637: a (14S)-14-methylhexadecanoyl-[acp] + NAD+ <= a (2E,14S)-14-methylhexadec-2-enoyl-[acp] + NADH + H+
